# Enterobacteria phage tail tip protein L
KEGG ortholog K26974
Symbol: L

[Pathways]
* Virion - Bacteriophage lambda (map03258)

[Functional classification]
* KEGG Orthology (KO) > Brite Hierarchies > Viral protein families > Viral proteins
* Viral proteins > dsDNA viruses (phages) > Escherichia phage

[References]
* Katsura I. Morphogenesis of bacteriophage lambda tail. Polymorphism in the assembly of the major tail protein. J Mol Biol 107:307-26 (1976) PMID:1003470
